Caption: CR induces many pathways that are involved in changes in mitochondrial physiology by activating AMPK‐ and SIRT‐dependent pathways and inducing mitochondrial turnover by balancing mitochondrial biogenesis with induction of mitophagy of damaged mitochondria. This regulation reduces the production of ROS by damaged mitochondria, thus reducing oxidative damage. This damage is also reduced by the induction of cell antioxidant activities such as CAT, SOD and GPx and by preventing the activation of proinflammatory processes by blocking the NFκB pathway. On the other hand, the role of plasma membrane redox system regulation in the CR effect on cells remains to be clarified but it seems that in aged cells and tissues the induction of this system by activation of Nrf2 not only prevents lipid peroxidation in membranes but can also regulate the response to external factors such as local factors or insulin. We cannot discard a putative role of this system in the regulation of the insulin response preventing insulin‐resistance in aged cells.
Paper: Calorie restriction as an intervention in ageing. Guillermo López‐Lluch, et al. J Physiol. 2016 Apr 15;594(8):2043-2060. PMC4834802, F4
Pathway figure: Calorie restriction as an intervention in ageing
